ginkgolide A
Mus musculus, Comparative Toxicogenomics Database, MeSH C477042

Interactions in context:
- ginkgolide A inhibits the reaction [Carbon Tetrachloride results in increased expression of ACTA2 protein] (PMID 31697926)
- ginkgolide A inhibits the reaction [Carbon Tetrachloride results in decreased expression of ALB protein] (PMID 31697926)
- ginkgolide A inhibits the reaction [Carbon Tetrachloride results in increased expression of CALCA protein] (PMID 31697926)
- ginkgolide A inhibits the reaction [Carbon Tetrachloride results in increased expression of GPT protein] (PMID 31697926)
- ginkgolide A affects the reaction [Carbon Tetrachloride results in increased expression of IFNG protein] (PMID 31697926)
- ginkgolide A inhibits the reaction [Carbon Tetrachloride results in increased expression of IL6 protein] (PMID 31697926)
- ginkgolide A inhibits the reaction [Carbon Tetrachloride results in increased expression of LBP protein] (PMID 31697926)
- ginkgolide A inhibits the reaction [Carbon Tetrachloride results in increased expression of MYD88 protein] (PMID 31697926)
- ginkgolide A inhibits the reaction [Carbon Tetrachloride results in decreased expression of and affects the localization of NR1I2 protein] (PMID 31697926)
- ginkgolide A inhibits the reaction [Carbon Tetrachloride results in decreased expression of OCLN protein] (PMID 31697926)
- ginkgolide A inhibits the reaction [Carbon Tetrachloride results in increased expression of RELA protein] (PMID 31697926)
- ginkgolide A inhibits the reaction [Carbon Tetrachloride results in decreased expression of TJP1 protein] (PMID 31697926)
- ginkgolide A inhibits the reaction [Carbon Tetrachloride results in increased expression of TLR4 protein] (PMID 31697926)
- ginkgolide A inhibits the reaction [Carbon Tetrachloride results in increased expression of TNF protein] (PMID 31697926)

Effects on cell and tissue processes:
- ginkgolide A inhibits the reaction [Carbon Tetrachloride results in increased bilirubin transport], in Plasma (PMID 31697926)
